Organism: Homo sapiens

Regulation collected from pathway and interaction resources:
1. MYC (Myc proto-oncogene protein) activates [this gene product] [SPIKE; PMID 17093053]
2. Signalling regulators without a cited paper, each activates [this gene product]: CSNK2A1, NEK4 [Wang]
3. AR (Androgen receptor) regulates transcription of [this gene product] [HTRIdb; PMID 20610535]
4. Binding partners, no direction known: DIS3 [HINT, HPRD; PMID 20531386, 29906447, 30047866, 11719186]; DXO [HPRD, SPIKE; PMID 15231747, 16189514]; EXOSC1 [HINT, HPRD, IntAct, Lit-BM-17, SPIKE; PMID 11719186, 11812149, 12419256, 12788944, 25043052, 26496610, 33961781, 26186194, 16189514]; EXOSC10 [HINT, HPRD, IntAct, Lit-BM-17, SPIKE; PMID 11812149, 21255825, 33961781, 15231747, 26186194, 17145710]; EXOSC2 [HINT, HPRD, IntAct, Lit-BM-17, SPIKE; PMID 11719186, 12419256, 17174896, 26496610, 29906447, 30047866, 33961781, 15231747, 26186194, 17145710]; EXOSC4 [HINT, HPRD, IntAct, Lit-BM-17, SPIKE; PMID 11719186, 12419256, 17174896, 20531386, 26496610, 29906447, 30047866, 33961781, 25416956, 26186194, 16189514]; EXOSC5 [HINT, HPRD; PMID 11719186, 26496610, 33961781]; EXOSC6 [HINT, HPRD, Lit-BM-17; PMID 11719186, 12419256, 17174896, 29906447, 30047866, 33961781, 15231747, 26186194]; EXOSC8 [HINT, HPRD; PMID 11719186, 33961781, 34133714]; EXOSC9 [HINT, HPRD; PMID 11719186, 12788944, 26496610, 33961781]; IP6K1 [HPRD, HuRI, IntAct, SPIKE; PMID 16189514, 32296183]; MPHOSPH6 [HINT, HPRD; PMID 28877463, 33961781, 11719186]; MTREX [HINT, HPRD; PMID 11719186, 33961781]

Intercellular roles and location: intracellular

Target: EXOSC7
Identifier: Q15024
Protein name: Exosome complex component RRP42